A drug group

This drug group is Zinc sulfate.
KEGG drug group DG00138

[Members]
- D01081  Zinc sulfate hydrate (JP18)  <US>
- D06371  Zinc sulfate (USP)  <US>

[Comment]
- ATC code: A12CB01 B05XA18
